MppJ, SAM-dependent C-methyltransferase (MITE MITE0000552; uniprot Q643C8, genpept AAU34201.1)

Organism: Streptomyces hygroscopicus
Cluster: mannopeptimycin (MIBiG BGC0000388)
Cofactors: SAM
Methylates C-3 of 3-phenylpyruvate; the product is transaminated to (2S,3S)-β-methylphenylalanine, a building block of mannopeptimycin.

Reaction 1: methylation. C-methylation of C-3 of 3-phenylpyruvate to give (3S)-2-oxo-3-phenylbutanoate
  O=C(O)C(=O)Cc1ccccc1 => C[C@H](C(=O)C(=O)O)c1ccccc1 (the product is transaminated to (2S,3S)-β-methylphenylalanine) [intermediate]
  reaction SMARTS: [#8:1]=[#6:2](-[#8:3])-[#6:4](=[#8:5])-[#6:6]-[#6:7]1:[#6:8]:[#6:9]:[#6:10]:[#6:11]:[#6:12]:1>>[#6]-[#6@H:6](-[#6:4](=[#8:5])-[#6:2](=[#8:1])-[#8:3])-[#6:7]1:[#6:8]:[#6:9]:[#6:10]:[#6:11]:[#6:12]:1
  Rhea 36623, EC 2.1.1.281
  evidence: In vitro assay; doi:10.1002/cbic.200900351

References: doi:10.1002/cbic.200900351, doi:10.1128/AAC.01545-05